Caption: Heatmap representation of metabolites associated with amino acid biosynthesis, benzoxazinoid, and glycine/serine/threonine metabolism pathways. Red circles indicate accumulated metabolites
Paper: Correlative Transcriptome and Metabolome Analysis of the Maize Shoot Response to Salt Stress. Wangdan Xiong, et al. Plants (Basel). 2025 Dec;14(23). PMC12694175, F6
Pathway figure: Heatmap representation of metabolites associated with amino acid biosynthesis, benzoxazinoid, and glycine/serine/threonine metabolism pathways
